MAP3K4: pathway-derived functional interactions
Reactome functional interaction network. Organism: Homo sapiens.

- MAP3K4 acts on [activation] MAP2K6.
- MAP3K4 is acted on by [catalysis] KRAS, NRAS, RAC1.
- MAP3K4 is acted on by [expression control] YY1.
- MAP3K4 is functionally linked, without direction, to [same complex, shared input] GADD45A, GADD45B, GADD45G.